MNXR194154: 31-hydroxy-L-isoleucine,2-oxoglutarate:oxygen oxidoreductase (4S-hydroxylating)

Reaction: 3(1)-hydroxy-L-isoleucine + 2-oxoglutarate + O2 = (4S)-3(1),4-dihydroxy-L-isoleucine + CO2 + succinate
Mass and charge balanced.
EC numbers: 1.14.11.75 (3(1)-hydroxy-L-isoleucine 4-dioxygenase)

The same reaction in each source database:
- KEGG R12651 (31-hydroxy-L-isoleucine,2-oxoglutarate:oxygen oxidoreductase (4S-hydroxylating)): 3(1)-Hydroxy-L-isoleucine + 2-Oxoglutarate + Oxygen <=> (4S)-31,4-Dihydroxy-L-isoleucine + Succinate + CO2
- MetaCyc RXN-21281: 31-hydroxy-L-isoleucine + 2-oxoglutarate + dioxygen => (4S)-31,4-dihydroxy-L-isoleucine + succinate + CO2
- Rhea 63876: 3(1)-hydroxy-L-isoleucine + 2-oxoglutarate + O2 = (4S)-3(1),4-dihydroxy-L-isoleucine + succinate + CO2
